2-decaprenyl-6-methoxyphenol (Homo sapiens): relations recorded in HumanCyc
Pathway Commons derived these pairs by rule from the database's reactions. Any PMIDs belong to those reactions, and may not test the pair.

2-decaprenyl-6-methoxyphenol is produced from 3-(all-trans-decaprenyl)benzene-1,2-diol; S-adenosyl-L-methionine zwitterion.